daidzein
Gallus gallus, Comparative Toxicogenomics Database, MeSH C004742

Daidzein results in increased expression of mRNA:
- ESR2, VTG2 (PMID 20043933)

Interactions in context:
- daidzein binds to and results in increased activity of ESR1 protein (PMID 33049310)
- daidzein inhibits the reaction [Estradiol results in increased expression of ESR2 mRNA] (PMID 20043933)
- daidzein affects the reaction [Estradiol results in increased expression of VTG2 mRNA] (PMID 20043933)
- Tamoxifen inhibits the reaction [daidzein results in increased expression of VTG2 mRNA] (PMID 20043933)

Effects on cell and tissue processes:
- daidzein results in increased positive regulation of cell population proliferation, in Chick Embryo, Embryonic Germ Cells, Cells, Cultured (PMID 16584897)
- N-(2-(4-bromocinnamylamino)ethyl)-5-isoquinolinesulfonamide inhibits the reaction [daidzein results in increased positive regulation of cell population proliferation], in Chick Embryo, Embryonic Germ Cells, Cells, Cultured (PMID 16584897)
- Reactive Oxygen Species inhibits the reaction [daidzein results in increased positive regulation of cell population proliferation], in Chick Embryo, Embryonic Germ Cells, Cells, Cultured (PMID 16584897)
